Ortholog: WD repeat-containing protein 60
KEGG ortholog K22869
Symbol: WDR60

Diseases
  Short rib-polydactyly syndrome (H00511)
  Short-rib thoracic dysplasia (H02157)

Functional classification
  KEGG Orthology (KO) > Brite Hierarchies > Protein families: signaling and cellular processes > Cilium and associated proteins
  Cilium and associated proteins > Primary cilia and associated proteins > Dynein and associated proteins

Genes in model organisms
  Homo sapiens (human): DYNC2I1
  Mus musculus (house mouse): Dync2i1
  Drosophila melanogaster (fruit fly): CG15701
  Caenorhabditis elegans (nematode): wdr-60
  Rattus norvegicus (rat): Dync2i1
  Danio rerio (zebrafish): dync2i1

Cross-references
  GO: 0045503 0045504

References
  McInerney-Leo AM et al. Short-rib polydactyly and Jeune syndromes are caused by mutations in WDR60. Am J Hum Genet 93:515-23 (2013) doi:10.1016/j.ajhg.2013.06.022
